Target: SPOCK1
Organism: Homo sapiens
Identifier: Q08629
Protein name: Testican-1

Regulation collected from pathway and interaction resources:
1. AR (Androgen receptor) regulates transcription of SPOCK1 [ARACNe-GTEx, HTRIdb, ReMap, DoRothEA confidence C; PMID 20610535]
2. FOXP3 (Forkhead box protein P3) regulates transcription of SPOCK1 [HTRIdb; PMID 20554955]
3. Transcription factors without a cited paper, each regulates transcription of SPOCK1: E2F1 [PAZAR, RegNetwork, TRED, DoRothEA confidence A]
4. hsa-miR-130a targets the mRNA of SPOCK1 [miRTarBase; PMID 31526129]

Intercellular roles and location: ecm, extracellular, intracellular, ligand regulator, secreted